WNT signaling (SPIKE map) (part 5 of 6)

Organism: Homo sapiens

Wnt proteins are secreted lipid-modified glycoproteins that are required for basic developmental processes, such as cell-fate specification, progenitor-cell proliferation and the control of asymmetric cell division, in many different species and organs. There are at least three different Wnt pathways: the canonical pathway, (right), the Wnt/Ca2+ pathway (up-left) and the planar cell polarity (PCP) pathway (down-left). In the canonical Wnt pathway, the major effect of Wnt ligand binding to the receptors of the Frizzled and lipoprotein receptor-related protein (Lrp) families is the stabilization of cytoplasmic beta-catenin through inhibition of the beta-catenin degradation complex. Beta-catenin is then enters to the nucleus, activating Wnt-regulated genes (e.g., MYC) through its interaction with TCF (T-cell factor) family transcription factors and concomitant recruitment of coactivators. WNT/Ca2+ signaling is mediated through G proteins and phospholipases and leads to transient increases in cytoplasmic free calcium that subsequently activate the kinase PKC (protein kinase C) and CAMKII (calcium calmodulin mediated kinase II) and the phosphatase calcineurin. The WNT/Ca2+ pathway regulate the ventral cell fates, inhibit the dorsal axis formation, and mediate tissue separation and cell movements during gastrulation. Planar cell polarity (PCP) signaling leads to the activation of the small GTPases RHOA (RAS homologue gene-family member A) and RAC1, which activate the stress kinase JNK (Jun N-terminal kinase) and ROCK1 (RHO-associated coiled-coil-containing protein kinase 1) leading to the remodeling of the cytoskeleton and changes in cell adhesion and motility. The PCP pathway is crucial during major developmental processes like the convergent extension, neural tube closure, eyelid closure, hair bundle orientation in inner ear sensory cells, and hair follicle orientation in the skin.

776. Regulation_of_GNG11_on_PLCH1_using_Physical Interaction (conformational transition): NonActive_PLCH1 => Active_PLCH1
   catalyst: Active_GNG11
777. Regulation_of_GNG11_on_PLCZ1_using_Physical Interaction (conformational transition): NonActive_PLCZ1 => Active_PLCZ1
   catalyst: Active_GNG11
778. Regulation_of_GNG11_on_PLCH2_using_Physical Interaction (conformational transition): NonActive_PLCH2 => Active_PLCH2
   catalyst: Active_GNG11
779. Regulation_of_GNG3_on_PLCD1_using_Physical Interaction (conformational transition): NonActive_PLCD1 => Active_PLCD1
   catalyst: Active_GNG3
780. Regulation_of_GNG3_on_PLCG1_using_Physical Interaction (conformational transition): NonActive_PLCG1 => Active_PLCG1
   catalyst: Active_GNG3
781. Regulation_of_GNG3_on_PLCG2_using_Physical Interaction (conformational transition): NonActive_PLCG2 => Active_PLCG2
   catalyst: Active_GNG3
782. Regulation_of_GNG3_on_PLCE1_using_Physical Interaction (conformational transition): NonActive_PLCE1 => Active_PLCE1
   catalyst: Active_GNG3
783. Regulation_of_GNG3_on_PLCH1_using_Physical Interaction (conformational transition): NonActive_PLCH1 => Active_PLCH1
   catalyst: Active_GNG3
784. Regulation_of_GNG3_on_PLCZ1_using_Physical Interaction (conformational transition): NonActive_PLCZ1 => Active_PLCZ1
   catalyst: Active_GNG3
785. Regulation_of_GNG3_on_PLCH2_using_Physical Interaction (conformational transition): NonActive_PLCH2 => Active_PLCH2
   catalyst: Active_GNG3
786. Regulation_of_GNG4_on_PLCD1_using_Physical Interaction (conformational transition): NonActive_PLCD1 => Active_PLCD1
   catalyst: Active_GNG4
787. Regulation_of_GNG4_on_PLCG1_using_Physical Interaction (conformational transition): NonActive_PLCG1 => Active_PLCG1
   catalyst: Active_GNG4
788. Regulation_of_GNG4_on_PLCG2_using_Physical Interaction (conformational transition): NonActive_PLCG2 => Active_PLCG2
   catalyst: Active_GNG4
789. Regulation_of_GNG4_on_PLCE1_using_Physical Interaction (conformational transition): NonActive_PLCE1 => Active_PLCE1
   catalyst: Active_GNG4
790. Regulation_of_GNG4_on_PLCH1_using_Physical Interaction (conformational transition): NonActive_PLCH1 => Active_PLCH1
   catalyst: Active_GNG4
791. Regulation_of_GNG4_on_PLCZ1_using_Physical Interaction (conformational transition): NonActive_PLCZ1 => Active_PLCZ1
   catalyst: Active_GNG4
792. Regulation_of_GNG4_on_PLCH2_using_Physical Interaction (conformational transition): NonActive_PLCH2 => Active_PLCH2
   catalyst: Active_GNG4
793. Regulation_of_GNG7_on_PLCD1_using_Physical Interaction (conformational transition): NonActive_PLCD1 => Active_PLCD1
   catalyst: Active_GNG7
794. Regulation_of_GNG7_on_PLCG1_using_Physical Interaction (conformational transition): NonActive_PLCG1 => Active_PLCG1
   catalyst: Active_GNG7
795. Regulation_of_GNG7_on_PLCG2_using_Physical Interaction (conformational transition): NonActive_PLCG2 => Active_PLCG2
   catalyst: Active_GNG7
796. Regulation_of_GNG7_on_PLCE1_using_Physical Interaction (conformational transition): NonActive_PLCE1 => Active_PLCE1
   catalyst: Active_GNG7
797. Regulation_of_GNG7_on_PLCH1_using_Physical Interaction (conformational transition): NonActive_PLCH1 => Active_PLCH1
   catalyst: Active_GNG7
798. Regulation_of_GNG7_on_PLCZ1_using_Physical Interaction (conformational transition): NonActive_PLCZ1 => Active_PLCZ1
   catalyst: Active_GNG7
799. Regulation_of_GNG7_on_PLCH2_using_Physical Interaction (conformational transition): NonActive_PLCH2 => Active_PLCH2
   catalyst: Active_GNG7
800. Regulation_of_GNG8_on_PLCD1_using_Physical Interaction (conformational transition): NonActive_PLCD1 => Active_PLCD1
   catalyst: Active_GNG8
801. Regulation_of_GNG8_on_PLCG1_using_Physical Interaction (conformational transition): NonActive_PLCG1 => Active_PLCG1
   catalyst: Active_GNG8
802. Regulation_of_GNG8_on_PLCG2_using_Physical Interaction (conformational transition): NonActive_PLCG2 => Active_PLCG2
   catalyst: Active_GNG8
803. Regulation_of_GNG8_on_PLCE1_using_Physical Interaction (conformational transition): NonActive_PLCE1 => Active_PLCE1
   catalyst: Active_GNG8
804. Regulation_of_GNG8_on_PLCH1_using_Physical Interaction (conformational transition): NonActive_PLCH1 => Active_PLCH1
   catalyst: Active_GNG8
805. Regulation_of_GNG8_on_PLCZ1_using_Physical Interaction (conformational transition): NonActive_PLCZ1 => Active_PLCZ1
   catalyst: Active_GNG8
806. Regulation_of_GNG8_on_PLCH2_using_Physical Interaction (conformational transition): NonActive_PLCH2 => Active_PLCH2
   catalyst: Active_GNG8
807. Regulation_of_GNG5_on_PLCD1_using_Physical Interaction (conformational transition): NonActive_PLCD1 => Active_PLCD1
   catalyst: Active_GNG5
808. Regulation_of_GNG5_on_PLCG1_using_Physical Interaction (conformational transition): NonActive_PLCG1 => Active_PLCG1
   catalyst: Active_GNG5
809. Regulation_of_GNG5_on_PLCG2_using_Physical Interaction (conformational transition): NonActive_PLCG2 => Active_PLCG2
   catalyst: Active_GNG5
810. Regulation_of_GNG5_on_PLCE1_using_Physical Interaction (conformational transition): NonActive_PLCE1 => Active_PLCE1
   catalyst: Active_GNG5
811. Regulation_of_GNG5_on_PLCH1_using_Physical Interaction (conformational transition): NonActive_PLCH1 => Active_PLCH1
   catalyst: Active_GNG5
812. Regulation_of_GNG5_on_PLCZ1_using_Physical Interaction (conformational transition): NonActive_PLCZ1 => Active_PLCZ1
   catalyst: Active_GNG5
813. Regulation_of_GNG5_on_PLCH2_using_Physical Interaction (conformational transition): NonActive_PLCH2 => Active_PLCH2
   catalyst: Active_GNG5
814. Regulation_of_GNG12_on_PLCD1_using_Physical Interaction (conformational transition): NonActive_PLCD1 => Active_PLCD1
   catalyst: Active_GNG12
815. Regulation_of_GNG12_on_PLCG1_using_Physical Interaction (conformational transition): NonActive_PLCG1 => Active_PLCG1
   catalyst: Active_GNG12
816. Regulation_of_GNG12_on_PLCG2_using_Physical Interaction (conformational transition): NonActive_PLCG2 => Active_PLCG2
   catalyst: Active_GNG12
817. Regulation_of_GNG12_on_PLCE1_using_Physical Interaction (conformational transition): NonActive_PLCE1 => Active_PLCE1
   catalyst: Active_GNG12
818. Regulation_of_GNG12_on_PLCH1_using_Physical Interaction (conformational transition): NonActive_PLCH1 => Active_PLCH1
   catalyst: Active_GNG12
819. Regulation_of_GNG12_on_PLCZ1_using_Physical Interaction (conformational transition): NonActive_PLCZ1 => Active_PLCZ1
   catalyst: Active_GNG12
820. Regulation_of_GNG12_on_PLCH2_using_Physical Interaction (conformational transition): NonActive_PLCH2 => Active_PLCH2
   catalyst: Active_GNG12
821. Regulation_of_GNG13_on_PLCD1_using_Physical Interaction (conformational transition): NonActive_PLCD1 => Active_PLCD1
   catalyst: Active_GNG13
822. Regulation_of_GNG13_on_PLCG1_using_Physical Interaction (conformational transition): NonActive_PLCG1 => Active_PLCG1
   catalyst: Active_GNG13
823. Regulation_of_GNG13_on_PLCG2_using_Physical Interaction (conformational transition): NonActive_PLCG2 => Active_PLCG2
   catalyst: Active_GNG13
824. Regulation_of_GNG13_on_PLCE1_using_Physical Interaction (conformational transition): NonActive_PLCE1 => Active_PLCE1
   catalyst: Active_GNG13
825. Regulation_of_GNG13_on_PLCH1_using_Physical Interaction (conformational transition): NonActive_PLCH1 => Active_PLCH1
   catalyst: Active_GNG13
826. Regulation_of_GNG13_on_PLCZ1_using_Physical Interaction (conformational transition): NonActive_PLCZ1 => Active_PLCZ1
   catalyst: Active_GNG13
827. Regulation_of_GNG13_on_PLCH2_using_Physical Interaction (conformational transition): NonActive_PLCH2 => Active_PLCH2
   catalyst: Active_GNG13
828. Regulation_of_GNGT1_on_PLCD1_using_Physical Interaction (conformational transition): NonActive_PLCD1 => Active_PLCD1
   catalyst: Active_GNGT1
829. Regulation_of_GNGT1_on_PLCG1_using_Physical Interaction (conformational transition): NonActive_PLCG1 => Active_PLCG1
   catalyst: Active_GNGT1
830. Regulation_of_GNGT1_on_PLCG2_using_Physical Interaction (conformational transition): NonActive_PLCG2 => Active_PLCG2
   catalyst: Active_GNGT1
831. Regulation_of_GNGT1_on_PLCE1_using_Physical Interaction (conformational transition): NonActive_PLCE1 => Active_PLCE1
   catalyst: Active_GNGT1
832. Regulation_of_GNGT1_on_PLCH1_using_Physical Interaction (conformational transition): NonActive_PLCH1 => Active_PLCH1
   catalyst: Active_GNGT1
833. Regulation_of_GNGT1_on_PLCZ1_using_Physical Interaction (conformational transition): NonActive_PLCZ1 => Active_PLCZ1
   catalyst: Active_GNGT1
834. Regulation_of_GNGT1_on_PLCH2_using_Physical Interaction (conformational transition): NonActive_PLCH2 => Active_PLCH2
   catalyst: Active_GNGT1
835. Regulation_of_GNGT2_on_PLCD1_using_Physical Interaction (conformational transition): NonActive_PLCD1 => Active_PLCD1
   catalyst: Active_GNGT2
836. Regulation_of_GNGT2_on_PLCG1_using_Physical Interaction (conformational transition): NonActive_PLCG1 => Active_PLCG1
   catalyst: Active_GNGT2
837. Regulation_of_GNGT2_on_PLCG2_using_Physical Interaction (conformational transition): NonActive_PLCG2 => Active_PLCG2
   catalyst: Active_GNGT2
838. Regulation_of_GNGT2_on_PLCE1_using_Physical Interaction (conformational transition): NonActive_PLCE1 => Active_PLCE1
   catalyst: Active_GNGT2
839. Regulation_of_GNGT2_on_PLCH1_using_Physical Interaction (conformational transition): NonActive_PLCH1 => Active_PLCH1
   catalyst: Active_GNGT2
840. Regulation_of_GNGT2_on_PLCZ1_using_Physical Interaction (conformational transition): NonActive_PLCZ1 => Active_PLCZ1
   catalyst: Active_GNGT2
841. Regulation_of_GNGT2_on_PLCH2_using_Physical Interaction (conformational transition): NonActive_PLCH2 => Active_PLCH2
   catalyst: Active_GNGT2
842. Regulation_of_WNT-FZ_on_GNAS_using_Other: NonActive_GNAS => Active_GNAS
   catalyst: Active_WNTs-Frizzled activated complex
843. Regulation_of_WNT-FZ_on_GNAL_using_Other: NonActive_GNAL => Active_GNAL
   catalyst: Active_WNTs-Frizzled activated complex
844. Regulation_of_WNT-FZ_on_GNAZ_using_Other: NonActive_GNAZ => Active_GNAZ
   catalyst: Active_WNTs-Frizzled activated complex
845. Regulation_of_WNT-FZ_on_GNAO1_using_Other: NonActive_GNAO1 => Active_GNAO1
   catalyst: Active_WNTs-Frizzled activated complex
846. Regulation_of_WNT-FZ_on_GNAT2_using_Other: NonActive_GNAT2 => Active_GNAT2
   catalyst: Active_WNTs-Frizzled activated complex
847. Regulation_of_WNT-FZ_on_GNAT3_using_Other: NonActive_GNAT3 => Active_GNAT3
   catalyst: Active_WNTs-Frizzled activated complex
848. Regulation_of_WNT-FZ_on_GNAI1_using_Other: NonActive_GNAI1 => Active_GNAI1
   catalyst: Active_WNTs-Frizzled activated complex
849. Regulation_of_WNT-FZ_on_GNAI3_using_Other: NonActive_GNAI3 => Active_GNAI3
   catalyst: Active_WNTs-Frizzled activated complex
850. Regulation_of_WNT-FZ_on_GNAI2_using_Other: NonActive_GNAI2 => Active_GNAI2
   catalyst: Active_WNTs-Frizzled activated complex
851. Regulation_of_WNT-FZ_on_GNAT1_using_Other: NonActive_GNAT1 => Active_GNAT1
   catalyst: Active_WNTs-Frizzled activated complex
852. Regulation_of_WNT-FZ_on_GNAQ_using_Other: NonActive_GNAQ => Active_GNAQ
   catalyst: Active_WNTs-Frizzled activated complex
853. Regulation_of_WNT-FZ_on_GNA14_using_Other: NonActive_GNA14 => Active_GNA14
   catalyst: Active_WNTs-Frizzled activated complex
854. Regulation_of_WNT-FZ_on_GNA11_using_Other: NonActive_GNA11 => Active_GNA11
   catalyst: Active_WNTs-Frizzled activated complex
855. Regulation_of_WNT-FZ_on_GNA15_using_Other: NonActive_GNA15 => Active_GNA15
   catalyst: Active_WNTs-Frizzled activated complex
856. Regulation_of_WNT-FZ_on_GNA12_using_Other: NonActive_GNA12 => Active_GNA12
   catalyst: Active_WNTs-Frizzled activated complex
857. Regulation_of_WNT-FZ_on_GNA13_using_Other: NonActive_GNA13 => Active_GNA13
   catalyst: Active_WNTs-Frizzled activated complex
858. Regulation_of_WNT4_on_FZD1_using_N/A: NonActive_FZD1 => Active_FZD1
   catalyst: Active_WNT4
859. Regulation_of_WNT4_on_FZD2_using_N/A: NonActive_FZD2 => Active_FZD2
   catalyst: Active_WNT4
860. Regulation_of_WNT4_on_FZD3_using_N/A: NonActive_FZD3 => Active_FZD3
   catalyst: Active_WNT4
861. Regulation_of_WNT4_on_FZD4_using_N/A: NonActive_FZD4 => Active_FZD4
   catalyst: Active_WNT4
862. Regulation_of_WNT4_on_FZD5_using_N/A: NonActive_FZD5 => Active_FZD5
   catalyst: Active_WNT4
863. Regulation_of_WNT4_on_FZD6_using_N/A: NonActive_FZD6 => Active_FZD6
   catalyst: Active_WNT4
864. Regulation_of_WNT4_on_FZD7_using_N/A: NonActive_FZD7 => Active_FZD7
   catalyst: Active_WNT4
865. Regulation_of_WNT4_on_FZD8_using_N/A: NonActive_FZD8 => Active_FZD8
   catalyst: Active_WNT4
866. Regulation_of_WNT4_on_FZD9_using_N/A: NonActive_FZD9 => Active_FZD9
   catalyst: Active_WNT4
867. Regulation_of_WNT4_on_FZD10_using_N/A: NonActive_FZD10 => Active_FZD10
   catalyst: Active_WNT4
868. Regulation_of_WNT5A_on_FZD1_using_N/A: NonActive_FZD1 => Active_FZD1
   catalyst: Active_WNT5A
869. Regulation_of_WNT5A_on_FZD2_using_N/A: NonActive_FZD2 => Active_FZD2
   catalyst: Active_WNT5A
870. Regulation_of_WNT5A_on_FZD3_using_N/A: NonActive_FZD3 => Active_FZD3
   catalyst: Active_WNT5A
871. Regulation_of_WNT5A_on_FZD4_using_N/A: NonActive_FZD4 => Active_FZD4
   catalyst: Active_WNT5A
872. Regulation_of_WNT5A_on_FZD5_using_N/A: NonActive_FZD5 => Active_FZD5
   catalyst: Active_WNT5A
873. Regulation_of_WNT5A_on_FZD6_using_N/A: NonActive_FZD6 => Active_FZD6
   catalyst: Active_WNT5A
874. Regulation_of_WNT5A_on_FZD7_using_N/A: NonActive_FZD7 => Active_FZD7
   catalyst: Active_WNT5A
875. Regulation_of_WNT5A_on_FZD8_using_N/A: NonActive_FZD8 => Active_FZD8
   catalyst: Active_WNT5A
876. Regulation_of_WNT5A_on_FZD9_using_N/A: NonActive_FZD9 => Active_FZD9
   catalyst: Active_WNT5A
877. Regulation_of_WNT5A_on_FZD10_using_N/A: NonActive_FZD10 => Active_FZD10
   catalyst: Active_WNT5A
878. Regulation_of_WNT11_on_FZD1_using_N/A: NonActive_FZD1 => Active_FZD1
   catalyst: Active_WNT11
879. Regulation_of_WNT11_on_FZD2_using_N/A: NonActive_FZD2 => Active_FZD2
   catalyst: Active_WNT11
880. Regulation_of_WNT11_on_FZD3_using_N/A: NonActive_FZD3 => Active_FZD3
   catalyst: Active_WNT11
881. Regulation_of_WNT11_on_FZD4_using_N/A: NonActive_FZD4 => Active_FZD4
   catalyst: Active_WNT11
882. Regulation_of_WNT11_on_FZD5_using_N/A: NonActive_FZD5 => Active_FZD5
   catalyst: Active_WNT11
883. Regulation_of_WNT11_on_FZD6_using_N/A: NonActive_FZD6 => Active_FZD6
   catalyst: Active_WNT11
884. Regulation_of_WNT11_on_FZD7_using_N/A: NonActive_FZD7 => Active_FZD7
   catalyst: Active_WNT11
885. Regulation_of_WNT11_on_FZD8_using_N/A: NonActive_FZD8 => Active_FZD8
   catalyst: Active_WNT11
886. Regulation_of_WNT11_on_FZD9_using_N/A: NonActive_FZD9 => Active_FZD9
   catalyst: Active_WNT11
887. Regulation_of_WNT11_on_FZD10_using_N/A: NonActive_FZD10 => Active_FZD10
   catalyst: Active_WNT11
888. Regulation_of_SFRP1_on_WNT4_using_N/A: NonActive_WNT4 => Active_WNT4
   inhibitor: Active_SFRP1
889. Regulation_of_SFRP1_on_WNT5A_using_N/A: NonActive_WNT5A => Active_WNT5A
   inhibitor: Active_SFRP1
890. Regulation_of_SFRP1_on_WNT11_using_N/A: NonActive_WNT11 => Active_WNT11
   inhibitor: Active_SFRP1
891. Regulation_of_SFRP2_on_WNT4_using_N/A: NonActive_WNT4 => Active_WNT4
   inhibitor: Active_SFRP2
892. Regulation_of_SFRP2_on_WNT5A_using_N/A: NonActive_WNT5A => Active_WNT5A
   inhibitor: Active_SFRP2
893. Regulation_of_SFRP2_on_WNT11_using_N/A: NonActive_WNT11 => Active_WNT11
   inhibitor: Active_SFRP2
894. Regulation_of_SFRP4_on_WNT4_using_N/A: NonActive_WNT4 => Active_WNT4
   inhibitor: Active_SFRP4
895. Regulation_of_SFRP4_on_WNT5A_using_N/A: NonActive_WNT5A => Active_WNT5A
   inhibitor: Active_SFRP4
896. Regulation_of_SFRP4_on_WNT11_using_N/A: NonActive_WNT11 => Active_WNT11
   inhibitor: Active_SFRP4
897. Regulation_of_SFRP5_on_WNT4_using_N/A: NonActive_WNT4 => Active_WNT4
   inhibitor: Active_SFRP5
898. Regulation_of_SFRP5_on_WNT5A_using_N/A: NonActive_WNT5A => Active_WNT5A
   inhibitor: Active_SFRP5
899. Regulation_of_SFRP5_on_WNT11_using_N/A: NonActive_WNT11 => Active_WNT11
   inhibitor: Active_SFRP5
900. Regulation_of_FRZB_on_WNT4_using_N/A: NonActive_WNT4 => Active_WNT4
   inhibitor: Active_FRZB
901. Regulation_of_FRZB_on_WNT5A_using_N/A: NonActive_WNT5A => Active_WNT5A
   inhibitor: Active_FRZB
902. Regulation_of_FRZB_on_WNT11_using_N/A: NonActive_WNT11 => Active_WNT11
   inhibitor: Active_FRZB
903. Regulation_of_GNB2_on_PLCB1_using_Physical Interaction (conformational transition): NonActive_PLCB1 => Active_PLCB1
   catalyst: Active_GNB2
904. Regulation_of_GNB2_on_PLCB2_using_Physical Interaction (conformational transition): NonActive_PLCB2 => Active_PLCB2
   catalyst: Active_GNB2
905. Regulation_of_GNB2_on_PLCB3_using_Physical Interaction (conformational transition): NonActive_PLCB3 => Active_PLCB3
   catalyst: Active_GNB2
906. Regulation_of_GNB2_on_PLCB4_using_Physical Interaction (conformational transition): NonActive_PLCB4 => Active_PLCB4
   catalyst: Active_GNB2
907. Regulation_of_GNB1_on_PLCB1_using_Physical Interaction (conformational transition): NonActive_PLCB1 => Active_PLCB1
   catalyst: Active_GNB1
908. Regulation_of_GNB1_on_PLCB2_using_Physical Interaction (conformational transition): NonActive_PLCB2 => Active_PLCB2
   catalyst: Active_GNB1
909. Regulation_of_GNB1_on_PLCB3_using_Physical Interaction (conformational transition): NonActive_PLCB3 => Active_PLCB3
   catalyst: Active_GNB1
910. Regulation_of_GNB1_on_PLCB4_using_Physical Interaction (conformational transition): NonActive_PLCB4 => Active_PLCB4
   catalyst: Active_GNB1
911. Regulation_of_GNB3_on_PLCB1_using_Physical Interaction (conformational transition): NonActive_PLCB1 => Active_PLCB1
   catalyst: Active_GNB3
912. Regulation_of_GNB3_on_PLCB2_using_Physical Interaction (conformational transition): NonActive_PLCB2 => Active_PLCB2
   catalyst: Active_GNB3
913. Regulation_of_GNB3_on_PLCB3_using_Physical Interaction (conformational transition): NonActive_PLCB3 => Active_PLCB3
   catalyst: Active_GNB3
914. Regulation_of_GNB3_on_PLCB4_using_Physical Interaction (conformational transition): NonActive_PLCB4 => Active_PLCB4
   catalyst: Active_GNB3
915. Regulation_of_GNB4_on_PLCB1_using_Physical Interaction (conformational transition): NonActive_PLCB1 => Active_PLCB1
   catalyst: Active_GNB4
916. Regulation_of_GNB4_on_PLCB2_using_Physical Interaction (conformational transition): NonActive_PLCB2 => Active_PLCB2
   catalyst: Active_GNB4
917. Regulation_of_GNB4_on_PLCB3_using_Physical Interaction (conformational transition): NonActive_PLCB3 => Active_PLCB3
   catalyst: Active_GNB4
918. Regulation_of_GNB4_on_PLCB4_using_Physical Interaction (conformational transition): NonActive_PLCB4 => Active_PLCB4
   catalyst: Active_GNB4
919. Regulation_of_GNG10_on_PLCB1_using_Physical Interaction (conformational transition): NonActive_PLCB1 => Active_PLCB1
   catalyst: Active_GNG10
920. Regulation_of_GNG10_on_PLCB2_using_Physical Interaction (conformational transition): NonActive_PLCB2 => Active_PLCB2
   catalyst: Active_GNG10
921. Regulation_of_GNG10_on_PLCB3_using_Physical Interaction (conformational transition): NonActive_PLCB3 => Active_PLCB3
   catalyst: Active_GNG10
922. Regulation_of_GNG10_on_PLCB4_using_Physical Interaction (conformational transition): NonActive_PLCB4 => Active_PLCB4
   catalyst: Active_GNG10
923. Regulation_of_GNG2_on_PLCB1_using_Physical Interaction (conformational transition): NonActive_PLCB1 => Active_PLCB1
   catalyst: Active_GNG2
924. Regulation_of_GNG2_on_PLCB2_using_Physical Interaction (conformational transition): NonActive_PLCB2 => Active_PLCB2
   catalyst: Active_GNG2
925. Regulation_of_GNG2_on_PLCB3_using_Physical Interaction (conformational transition): NonActive_PLCB3 => Active_PLCB3
   catalyst: Active_GNG2
926. Regulation_of_GNG2_on_PLCB4_using_Physical Interaction (conformational transition): NonActive_PLCB4 => Active_PLCB4
   catalyst: Active_GNG2
927. Regulation_of_GNG11_on_PLCB1_using_Physical Interaction (conformational transition): NonActive_PLCB1 => Active_PLCB1
   catalyst: Active_GNG11
928. Regulation_of_GNG11_on_PLCB2_using_Physical Interaction (conformational transition): NonActive_PLCB2 => Active_PLCB2
   catalyst: Active_GNG11
929. Regulation_of_GNG11_on_PLCB3_using_Physical Interaction (conformational transition): NonActive_PLCB3 => Active_PLCB3
   catalyst: Active_GNG11
930. Regulation_of_GNG11_on_PLCB4_using_Physical Interaction (conformational transition): NonActive_PLCB4 => Active_PLCB4
   catalyst: Active_GNG11
931. Regulation_of_GNG3_on_PLCB1_using_Physical Interaction (conformational transition): NonActive_PLCB1 => Active_PLCB1
   catalyst: Active_GNG3
932. Regulation_of_GNG3_on_PLCB2_using_Physical Interaction (conformational transition): NonActive_PLCB2 => Active_PLCB2
   catalyst: Active_GNG3
933. Regulation_of_GNG3_on_PLCB3_using_Physical Interaction (conformational transition): NonActive_PLCB3 => Active_PLCB3
   catalyst: Active_GNG3
934. Regulation_of_GNG3_on_PLCB4_using_Physical Interaction (conformational transition): NonActive_PLCB4 => Active_PLCB4
   catalyst: Active_GNG3
935. Regulation_of_GNG4_on_PLCB1_using_Physical Interaction (conformational transition): NonActive_PLCB1 => Active_PLCB1
   catalyst: Active_GNG4
936. Regulation_of_GNG4_on_PLCB2_using_Physical Interaction (conformational transition): NonActive_PLCB2 => Active_PLCB2
   catalyst: Active_GNG4
937. Regulation_of_GNG4_on_PLCB3_using_Physical Interaction (conformational transition): NonActive_PLCB3 => Active_PLCB3
   catalyst: Active_GNG4
938. Regulation_of_GNG4_on_PLCB4_using_Physical Interaction (conformational transition): NonActive_PLCB4 => Active_PLCB4
   catalyst: Active_GNG4
939. Regulation_of_GNG7_on_PLCB1_using_Physical Interaction (conformational transition): NonActive_PLCB1 => Active_PLCB1
   catalyst: Active_GNG7
940. Regulation_of_GNG7_on_PLCB2_using_Physical Interaction (conformational transition): NonActive_PLCB2 => Active_PLCB2
   catalyst: Active_GNG7
941. Regulation_of_GNG7_on_PLCB3_using_Physical Interaction (conformational transition): NonActive_PLCB3 => Active_PLCB3
   catalyst: Active_GNG7
942. Regulation_of_GNG7_on_PLCB4_using_Physical Interaction (conformational transition): NonActive_PLCB4 => Active_PLCB4
   catalyst: Active_GNG7
943. Regulation_of_GNG8_on_PLCB1_using_Physical Interaction (conformational transition): NonActive_PLCB1 => Active_PLCB1
   catalyst: Active_GNG8
944. Regulation_of_GNG8_on_PLCB2_using_Physical Interaction (conformational transition): NonActive_PLCB2 => Active_PLCB2
   catalyst: Active_GNG8
945. Regulation_of_GNG8_on_PLCB3_using_Physical Interaction (conformational transition): NonActive_PLCB3 => Active_PLCB3
   catalyst: Active_GNG8
946. Regulation_of_GNG8_on_PLCB4_using_Physical Interaction (conformational transition): NonActive_PLCB4 => Active_PLCB4
   catalyst: Active_GNG8
947. Regulation_of_GNG5_on_PLCB1_using_Physical Interaction (conformational transition): NonActive_PLCB1 => Active_PLCB1
   catalyst: Active_GNG5
948. Regulation_of_GNG5_on_PLCB2_using_Physical Interaction (conformational transition): NonActive_PLCB2 => Active_PLCB2
   catalyst: Active_GNG5
949. Regulation_of_GNG5_on_PLCB3_using_Physical Interaction (conformational transition): NonActive_PLCB3 => Active_PLCB3
   catalyst: Active_GNG5
950. Regulation_of_GNG5_on_PLCB4_using_Physical Interaction (conformational transition): NonActive_PLCB4 => Active_PLCB4
   catalyst: Active_GNG5
951. Regulation_of_GNG12_on_PLCB1_using_Physical Interaction (conformational transition): NonActive_PLCB1 => Active_PLCB1
   catalyst: Active_GNG12
952. Regulation_of_GNG12_on_PLCB2_using_Physical Interaction (conformational transition): NonActive_PLCB2 => Active_PLCB2
   catalyst: Active_GNG12
953. Regulation_of_GNG12_on_PLCB3_using_Physical Interaction (conformational transition): NonActive_PLCB3 => Active_PLCB3
   catalyst: Active_GNG12
954. Regulation_of_GNG12_on_PLCB4_using_Physical Interaction (conformational transition): NonActive_PLCB4 => Active_PLCB4
   catalyst: Active_GNG12
955. Regulation_of_GNG13_on_PLCB1_using_Physical Interaction (conformational transition): NonActive_PLCB1 => Active_PLCB1
   catalyst: Active_GNG13
956. Regulation_of_GNG13_on_PLCB2_using_Physical Interaction (conformational transition): NonActive_PLCB2 => Active_PLCB2
   catalyst: Active_GNG13
957. Regulation_of_GNG13_on_PLCB3_using_Physical Interaction (conformational transition): NonActive_PLCB3 => Active_PLCB3
   catalyst: Active_GNG13
958. Regulation_of_GNG13_on_PLCB4_using_Physical Interaction (conformational transition): NonActive_PLCB4 => Active_PLCB4
   catalyst: Active_GNG13
959. Regulation_of_GNGT1_on_PLCB1_using_Physical Interaction (conformational transition): NonActive_PLCB1 => Active_PLCB1
   catalyst: Active_GNGT1
960. Regulation_of_GNGT1_on_PLCB2_using_Physical Interaction (conformational transition): NonActive_PLCB2 => Active_PLCB2
   catalyst: Active_GNGT1
961. Regulation_of_GNGT1_on_PLCB3_using_Physical Interaction (conformational transition): NonActive_PLCB3 => Active_PLCB3
   catalyst: Active_GNGT1
962. Regulation_of_GNGT1_on_PLCB4_using_Physical Interaction (conformational transition): NonActive_PLCB4 => Active_PLCB4
   catalyst: Active_GNGT1
963. Regulation_of_GNGT2_on_PLCB1_using_Physical Interaction (conformational transition): NonActive_PLCB1 => Active_PLCB1
   catalyst: Active_GNGT2
964. Regulation_of_GNGT2_on_PLCB2_using_Physical Interaction (conformational transition): NonActive_PLCB2 => Active_PLCB2
   catalyst: Active_GNGT2
965. Regulation_of_GNGT2_on_PLCB3_using_Physical Interaction (conformational transition): NonActive_PLCB3 => Active_PLCB3
   catalyst: Active_GNGT2
966. Regulation_of_GNGT2_on_PLCB4_using_Physical Interaction (conformational transition): NonActive_PLCB4 => Active_PLCB4
   catalyst: Active_GNGT2
967. Regulation_of_GNAS_on_PLCD1_using_Physical Interaction (conformational transition): NonActive_PLCD1 => Active_PLCD1
   catalyst: Active_GNAS
968. Regulation_of_GNAS_on_PLCG1_using_Physical Interaction (conformational transition): NonActive_PLCG1 => Active_PLCG1
   catalyst: Active_GNAS
969. Regulation_of_GNAS_on_PLCG2_using_Physical Interaction (conformational transition): NonActive_PLCG2 => Active_PLCG2
   catalyst: Active_GNAS
970. Regulation_of_GNAS_on_PLCE1_using_Physical Interaction (conformational transition): NonActive_PLCE1 => Active_PLCE1
   catalyst: Active_GNAS
971. Regulation_of_GNAS_on_PLCH1_using_Physical Interaction (conformational transition): NonActive_PLCH1 => Active_PLCH1
   catalyst: Active_GNAS
972. Regulation_of_GNAS_on_PLCZ1_using_Physical Interaction (conformational transition): NonActive_PLCZ1 => Active_PLCZ1
   catalyst: Active_GNAS
973. Regulation_of_GNAS_on_PLCH2_using_Physical Interaction (conformational transition): NonActive_PLCH2 => Active_PLCH2
   catalyst: Active_GNAS
974. Regulation_of_GNAL_on_PLCD1_using_Physical Interaction (conformational transition): NonActive_PLCD1 => Active_PLCD1
   catalyst: Active_GNAL
975. Regulation_of_GNAL_on_PLCG1_using_Physical Interaction (conformational transition): NonActive_PLCG1 => Active_PLCG1
   catalyst: Active_GNAL
976. Regulation_of_GNAL_on_PLCG2_using_Physical Interaction (conformational transition): NonActive_PLCG2 => Active_PLCG2
   catalyst: Active_GNAL
977. Regulation_of_GNAL_on_PLCE1_using_Physical Interaction (conformational transition): NonActive_PLCE1 => Active_PLCE1
   catalyst: Active_GNAL
978. Regulation_of_GNAL_on_PLCH1_using_Physical Interaction (conformational transition): NonActive_PLCH1 => Active_PLCH1
   catalyst: Active_GNAL
979. Regulation_of_GNAL_on_PLCZ1_using_Physical Interaction (conformational transition): NonActive_PLCZ1 => Active_PLCZ1
   catalyst: Active_GNAL
980. Regulation_of_GNAL_on_PLCH2_using_Physical Interaction (conformational transition): NonActive_PLCH2 => Active_PLCH2
   catalyst: Active_GNAL
981. Regulation_of_GNAZ_on_PLCD1_using_Physical Interaction (conformational transition): NonActive_PLCD1 => Active_PLCD1
   catalyst: Active_GNAZ
982. Regulation_of_GNAZ_on_PLCG1_using_Physical Interaction (conformational transition): NonActive_PLCG1 => Active_PLCG1
   catalyst: Active_GNAZ
983. Regulation_of_GNAZ_on_PLCG2_using_Physical Interaction (conformational transition): NonActive_PLCG2 => Active_PLCG2
   catalyst: Active_GNAZ
984. Regulation_of_GNAZ_on_PLCE1_using_Physical Interaction (conformational transition): NonActive_PLCE1 => Active_PLCE1
   catalyst: Active_GNAZ
985. Regulation_of_GNAZ_on_PLCH1_using_Physical Interaction (conformational transition): NonActive_PLCH1 => Active_PLCH1
   catalyst: Active_GNAZ
986. Regulation_of_GNAZ_on_PLCZ1_using_Physical Interaction (conformational transition): NonActive_PLCZ1 => Active_PLCZ1
   catalyst: Active_GNAZ